MNXR143673: protoporphyrinogen IX:quinone oxidoreductase

Reaction: protoporphyrin IX + 3 a quinol = 3 Quinone + protoporphyrinogen IX
Not balanced or not checked.
EC numbers: 1.3.5.3 (protoporphyrinogen IX dehydrogenase (quinone))

The same reaction in each source database:
- KEGG R09489 (protoporphyrinogen IX:quinone oxidoreductase): Protoporphyrinogen IX + 3 Quinone <=> Protoporphyrin + 3 Hydroquinone
